One lipid class (a kind of 1-O-alkyl-2-acyl-glycero-3-phosphoglycerol), from SwissLipids.
SMILES: O(P(=O)(OC[C@H](CO)O)[O-])C[C@H](OC(*)=O)CO*

Name of this entry: 1-O-alkyl-2-acyl-sn-glycero-3-phospho-(1'-sn-glycerol).